Relations of Homo sapiens TREM2 in Comparative Toxicogenomics Database, through Pathway Commons
Gene-to-gene relations here were derived automatically, often by joining two papers through a shared chemical. They need not mean that one gene acts on the other.

TREM2 has its expression controlled by TGFB1 [PMID 30165855].
TREM2 is affected by 17beta-estradiol [PMID 30165855]; CGP 52608 [PMID 28238834]; aflatoxin B1 [PMID 20106945, 21632981, 21641981, 22100608, 32234424]; aristolochic acid A [PMID 33212167]; benzo[a]pyrene [PMID 20106945, 21632981, 21871943, 22228805, 22610609, 27901495 and 1 more]; cisplatin [PMID 19561079]; quercetin [PMID 21632981]; valproic acid [PMID 29154799].
TREM2 is in a complex with RORA.